MNXR171626: reaction in the MetaNetX namespace

Reaction: nitrite + S-(guanosine 3',5'-cyclic phosphate)-L-cysteinyl-[protein] = L-cysteinyl-[protein] + 8-nitro-cGMP
Not balanced or not checked.

The same reaction in each source database:
- Rhea 61208: 8-nitro-cGMP + L-cysteinyl-[protein] = S-(guanosine 3',5'-cyclic phosphate)-L-cysteinyl-[protein] + nitrite + H(+)
